(13Z)-docosenoate + ATP + CoA = (13Z)-docosenoyl-CoA + AMP + diphosphate
Rhea reaction RHEA:83111

Left side:
- (13Z)-docosenoate [erucate]: CHEBI:32393; formula C22H41O2, charge -1; SMILES CCCCCCCC/C=C\CCCCCCCCCCCC(=O)[O-]
- ATP [ATP(4−)]: CHEBI:30616; formula C10H12N5O13P3, charge -4; SMILES Nc1ncnc2c1ncn2[C@@H]1O[C@H](COP(=O)([O-])OP(=O)([O-])OP(=O)([O-])[O-])[C@@H](O)[C@H]1O
- CoA [coenzyme A(4−)]: CHEBI:57287; formula C21H32N7O16P3S, charge -4; SMILES CC(C)(COP(=O)([O-])OP(=O)([O-])OC[C@H]1O[C@@H](n2cnc3c(N)ncnc32)[C@H](O)[C@@H]1OP(=O)([O-])[O-])[C@@H](O)C(=O)NCCC(=O)NCCS
Right side:
- (13Z)-docosenoyl-CoA [erucoyl-CoA(4−)]: CHEBI:74068; formula C43H72N7O17P3S, charge -4; SMILES CCCCCCCC/C=C\CCCCCCCCCCCC(=O)SCCNC(=O)CCNC(=O)[C@H](O)C(C)(C)COP(=O)([O-])OP(=O)([O-])OC[C@H]1O[C@@H](n2cnc3c(N)ncnc32)[C@H](O)[C@@H]1OP(=O)([O-])[O-]
- AMP [adenosine 5'-monophosphate(2−)]: CHEBI:456215; formula C10H12N5O7P, charge -2; SMILES Nc1ncnc2c1ncn2[C@@H]1O[C@H](COP(=O)([O-])[O-])[C@@H](O)[C@H]1O
- diphosphate [diphosphate(3−)]: CHEBI:33019; formula HO7P2, charge -3; SMILES O=P([O-])([O-])OP(=O)([O-])O
Reaction SMILES (left to right): CCCCCCCC/C=C\CCCCCCCCCCCC(=O)[O-].NC1=NC=NC2=C1N=CN2[C@@H]1O[C@H](COP(=O)([O-])OP(=O)([O-])OP(=O)([O-])[O-])[C@@H](O)[C@H]1O.CC(C)(COP(=O)([O-])OP(=O)([O-])OC[C@H]1O[C@@H](N2C=NC3=C2N=CN=C3N)[C@H](O)[C@@H]1OP(=O)([O-])[O-])[C@@H](O)C(=O)NCCC(=O)NCCS>>CCCCCCCC/C=C\CCCCCCCCCCCC(=O)SCCNC(=O)CCNC(=O)[C@H](O)C(C)(C)COP(=O)([O-])OP(=O)([O-])OC[C@H]1O[C@@H](N2C=NC3=C2N=CN=C3N)[C@H](O)[C@@H]1OP(=O)([O-])[O-].NC1=NC=NC2=C1N=CN2[C@@H]1O[C@H](COP(=O)([O-])[O-])[C@@H](O)[C@H]1O.O=P([O-])([O-])OP(=O)([O-])O
Status: approved, chemically balanced.
Gene Ontology function: GO:0031957 very long-chain fatty acid-CoA ligase activity
Specific form of: a very long-chain fatty acid + ATP + CoA = a very long-chain fatty acyl-CoA + AMP + diphosphate (RHEA:54536)

Enzymes curated in Swiss-Prot (5 proteins, 5 organisms):
- Bos taurus (Bovine): ACSBG1, Long-chain-fatty-acid--CoA ligase ACSBG1 (Q2KHW5; physiological direction left-to-right; by similarity)
- Homo sapiens (Human): ACSBG1, Long-chain-fatty-acid--CoA ligase ACSBG1 (Q96GR2; physiological direction left-to-right; curator inference; PMID:12975357)
- Macaca fascicularis (Crab-eating macaque) (Cynomolgus monkey): ACSBG1, Long-chain-fatty-acid--CoA ligase ACSBG1 (Q4R4P9; physiological direction left-to-right; by similarity)
- Mus musculus (Mouse): Acsbg1, Long-chain-fatty-acid--CoA ligase ACSBG1 (Q99PU5; physiological direction left-to-right; by similarity)
- Rattus norvegicus (Rat): Acsbg1, Long-chain-fatty-acid--CoA ligase ACSBG1 (Q924N5; physiological direction left-to-right; by similarity)

Literature: PMID:7248332, PMID:4433541, PMID:449629
